MNXR198500: 2-octaprenyl-6-hydroxyphenyl methylase

Reaction: S-adenosyl-L-homocysteine + 2-methoxy-6-(all-trans-octaprenyl)phenol + H(+) = S-adenosyl-L-methionine + 3-(all-trans-octaprenyl)benzene-1,2-diol
Mass and charge balanced.
Compounds:
- S-adenosyl-L-homocysteine (MNXM1102167; chebi:57856), C14H20N6O5S, charge 0, SMILES NC1=NC=NC2=C1N=CN2[C@@H]1O[C@H](CSCC[C@H]([NH3+])C(=O)[O-])[C@@H](O)[C@H]1O
- 2-methoxy-6-(all-trans-octaprenyl)phenol (MNXM1368664; chebi:1235), C47H72O2, charge 0, SMILES COC1=CC=CC(C/C=C(\C)CC/C=C(\C)CC/C=C(\C)CC/C=C(\C)CC/C=C(\C)CC/C=C(\C)CC/C=C(\C)CCC=C(C)C)=C1O
- H(+) (MNXM1; mnx:PROTON), H, charge 1, SMILES [H+]
- S-adenosyl-L-methionine (MNXM1363767; chebi:59789), C15H23N6O5S, charge 1, SMILES C[S+](CC[C@H]([NH3+])C(=O)[O-])C[C@H]1O[C@@H](N2C=NC3=C2N=CN=C3N)[C@H](O)[C@@H]1O
- 3-(all-trans-octaprenyl)benzene-1,2-diol (MNXM1368541; chebi:1233), C46H70O2, charge 0, SMILES CC(C)=CCC/C(C)=C/CC/C(C)=C/CC/C(C)=C/CC/C(C)=C/CC/C(C)=C/CC/C(C)=C/CC/C(C)=C/CC1=C(O)C(O)=CC=C1
EC numbers: 2.1.1.222 (2-polyprenyl-6-hydroxyphenol methylase)

The same reaction in each source database:
- MetaCyc 2-OCTAPRENYL-6-OHPHENOL-METHY-RXN (2-octaprenyl-6-hydroxyphenyl methylase): S-adenosyl-L-methionine + 3-(all-trans-octaprenyl)benzene-1,2-diol => H+ + 2-methoxy-6-(all-trans-octaprenyl)phenol + S-adenosyl-L-homocysteine
- Rhea 27770: 3-(all-trans-octaprenyl)benzene-1,2-diol + S-adenosyl-L-methionine = 2-methoxy-6-(all-trans-octaprenyl)phenol + S-adenosyl-L-homocysteine + H(+)
- ModelSEED rxn03395 (S-adenosyl-L-methionine:3-(all-trans-octaprenyl)benzene-1,2-diol 2-O-methyltransferase; 2-octaprenyl-6-hydroxyphenol methylase; 2-octaprenyl-6-hydroxyphenyl methylase; R04988): S-Adenosyl-L-methionine + 2-Octaprenyl-6-hydroxyphenol = S-Adenosyl-homocysteine + H+ + 2-Octaprenyl-6-methoxyphenol
